Pathway figure: Proviral role of caspase-6
Paper: Proviral role of caspase-6 in coronavirus infections. Lok-Yin Roy Wong, et al. Cell Res. 2022 Sep 21 ;33(1):7-8. PMC9490723, F1
Candidate Homo sapiens genes, from OCR of the figure and alias matching: MAVS, IRF3, IRF7, EIF2A, ATF4
Candidate Mus musculus genes, from OCR of the figure and alias matching: Mavs, Irf3, Irf7, Eif2a, Atf4

Caption: MERS-CoV protein, possibly the M protein, sequesters 78-kDa glucose-regulated protein (GRP78) and releases protein kinase R-like endoplasmic reticulum kinase (PERK) for activating PERK-mediated apoptosis. Caspase-6 is activated under apoptotic conditions, presumably by the PERK pathway and cleaves the N protein into IFN-I antagonists that impede IFN regulatory factor 3 (IRF3) translocation into the nucleus for inducing IFN-I expression. The figure was created with BioRender.com.
